Pathway figure: Differentiation of intestinal stem cells toward goblet cells under systemic iron overload stress are associated with inhibition of Notch signaling pathway and ferroptosis
Paper: Differentiation of intestinal stem cells toward goblet cells under systemic iron overload stress are associated with inhibition of Notch signaling pathway and ferroptosis. Jing Zhao, et al. Redox Biol. 2024 Jun;72:103160. PMC11040173, F9

Caption: Schematic overview of the putative mechanism by which iron overload affect the proliferation and differentiation of ISCs. Schematic intestinal epithelia and mesenchymal cells are depicted top left. Schematic organoid is depicted top right. The schemata was created with BioRender.com.
